# CodY regulon

Organism: Streptococcus agalactiae 2603V/R
Source: RegPrecise 3
Regulator type: Transcription factor
Regulation mode: repressor (activator)
Size: 39 genes in 18 operons
Method: comparative genomics reconstruction; positions are relative to the first gene's start codon

Regulated operons:
Operon gldA2
  Site: AATTTTCTGAATATT at -115 (score 5.6)
  gldA2 (SAG2046): Glycerol dehydrogenase (EC 1.1.1.6)
Operon oppA1-oppB1-oppC1-oppD1-oppF1
  Site: AATTATCTGAAAATT at -93 (score 5.6)
  oppA1 (SAG0148): Oligopeptide ABC transporter, substrate-binding protein (TC 3.A.1.5.1)
  oppB1 (SAG0149): Oligopeptide ABC transporter, permease protein 1 (TC 3.A.1.5.1)
  oppC1 (SAG0150): Oligopeptide ABC transporter, permease protein 2 (TC 3.A.1.5.1)
  oppD1 (SAG0151): Oligopeptide ABC transporter, ATP-binding protein 1 (TC 3.A.1.5.1)
  oppF1 (SAG0152): Oligopeptide ABC transporter, ATP-binding protein 2 (TC 3.A.1.5.1)
Operon ilvE
  Site: ATTTATCTGAATTTT at -83 (score 4.7)
  ilvE (SAG1152): Branched-chain amino acid aminotransferase (EC 2.6.1.42)
Operon adhB1-thrC
  Site: AATTTTCTGAAAATC at -100 (score 5.2)
  adhB1 (SAG0054): Alcohol dehydrogenase (EC 1.1.1.1)
  thrC (SAG0055): Threonine synthase (EC 4.2.3.1)
Operon gapN
  Site: ATATGTCAGATAATT at -72 (score 4.6)
  gapN (SAG0823): Non-phosphorylating glyceraldehyde-3-phosphate dehydrogenase (NADP) (EC 1.2.1.9)
Operon gdhA
  Site: AAAATTCTGACAATT at -55 (score 4.9)
  gdhA (SAG1335): NADP-specific glutamate dehydrogenase (EC 1.4.1.4)
Operon alaT-codY-pncA
  Site: AATTTTGAGAATATT at -46 (score 5)
  alaT (SAG1676): Aspartate aminotransferase (EC 2.6.1.1)
  codY (SAG1675): Nutrient limitation global transcriptional regulator CodY, CodY family
  pncA (SAG1674): Nicotinamidase (EC 3.5.1.19)
Operon fatD-fatC-fatA-fatB
  Site: AATATTCTGCTAATT at -177 (score 4.7)
  fatD (SAG1010): Iron-siderophore ABC transporter, permease protein 1
  fatC (SAG1009): Iron-siderophore ABC transporter, permease protein 2
  fatA (SAG1008): Iron-siderophore ABC transporter, ATP-binding protein
  fatB (SAG1007): Iron-siderophore ABC transporter, substrate-binding protein
Operon pepC
  Site: AATATTCAGAATGTT at -48 (score 4.8)
  pepC (SAG0297): Aminopeptidase C (EC 3.4.22.40)
Operon scpC
  Site: AAAATTCAGAAAATT at -85 (score 5.3)
  scpC (SAG2053): Serine endopeptidase ScpC (EC 3.4.21.-)
Operon gluQ-gluH-gluM-gluP
  Site: AATATTCTGAATTTA at -96 (score 4.6)
  gluQ (SAG0718): Glutamate ABC transporter, ATP-binding protein
  gluH (SAG0717): Glutamate ABC transporter, substrate-binding protein
  gluM (SAG0716): Glutamate ABC transporter, permease protein 1
  gluP (SAG0715): Glutamate ABC transporter, permease protein 2
Operon pepF
  Site: AATTTTCAGATTTTT at -127 (score 5.1)
  pepF (SAG0758): Oligoendopeptidase F
Operon ppc
  Site: AAAAATCTGAAAATT at -96 (score 5.1)
  ppc (SAG0759): Phosphoenolpyruvate carboxylase (EC 4.1.1.31)
Operon dtpT
  Site: AATCTTCAGATAATT at -232 (score 5)
  dtpT (SAG1444): Di- and tripeptide permease DtpT
Operon thrA
  Site: AATTTTCTGACTTTT at -52 (score 4.9)
  thrA (SAG0339): Aspartokinase (EC 2.7.2.4)
Operon rpoB-rpoC
  Site: AACTTTCTGAAAATT at -128 (score 5.2)
  rpoB (SAG0160): DNA-directed RNA polymerase beta subunit (EC 2.7.7.6)
  rpoC (SAG0161): DNA-directed RNA polymerase beta' subunit (EC 2.7.7.6)
Operon cas9-cas1-cas2-csn2
  Site: AAAATTCAAAAAAAT at -85 (score 4.6)
  cas9 (SAG0894): CRISPR/Cas system-associated protein Cas9
  cas1 (SAG0895): CRISPR/Cas system-associated protein Cas1
  cas2 (SAG0896): CRISPR/Cas system-associated protein Cas2
  csn2 (SAG0897): CRISPR/Cas system-associated protein Csn2
Operon livK-livH-livM-livG-livF
  Site: AATATTCTGATAATT at -56 (score 5.3)
  livK (SAG1582): Branched-chain amino acids ABC transporter, substrate-binding protein (TC 3.A.1.4.1)
  livH (SAG1581): Branched-chain amino acids ABC transporter, permease protein 1 (TC 3.A.1.4.1)
  livM (SAG1580): Branched-chain amino acids ABC transporter, permease protein 2 (TC 3.A.1.4.1)
  livG (SAG1579): Branched-chain amino acids ABC transporter, ATP-binding protein 1 (TC 3.A.1.4.1)
  livF (SAG1578): Branched-chain amino acids ABC transporter, ATP-binding protein 2 (TC 3.A.1.4.1)

Biological process: Amino acid metabolism
Effector: Guanosine triphosphate; Branched-chain amino acids
Regulator family: CodY
Regulator locus tag: SAG1675
Regulog: CodY - Streptococcaceae
